Pathway figure: Deregulated calcium signaling in blood cancer: Underlying mechanisms and therapeutic potential
Paper: Deregulated calcium signaling in blood cancer: Underlying mechanisms and therapeutic potential. Tracey Immanuel, et al. Front Oncol. 2022;12:1010506. PMC9623116, F4
Candidate Homo sapiens genes, from OCR of the figure and alias matching: ORAI1, STIM1, BCR, SYK, BTK, BLNK, BID, BAX, MCU

Caption: Therapeutic potential of pro-apoptotic calcium signaling at the ER and mitochondria. (A) Mechanism of BCR activated Ca2+ influx in response to rituximab and obinutuzumab. The membrane-spanning 4-domain protein CD20 is physically-coupled to the BCR. Rituximab and obinutuzumab induce phosphorylation of several proteins involved in BCR signaling, including BLNK (B-cell linker kinase), BTK (Bruton’s tyrosine kinase), and PLC-γ (phospholipase C-γ). CD20 binds STIM1 and this binding is dependent on the presence of Orai1. Upon binding of rituximab/obinutuzumab, Ca2+ is released from lysosomes, the ER, and/or extracellularly via activation of store-operated calcium entry, which assists cell killing. (B) Schematic showing the four Bcl-2 homology (BH) domains. Venetoclax binds to the hydrophobic cleft located in the BH3 domain, and BIRD-2 binds to the BH4 domain. Transmembrane domain (TM), N- and C- termini are indicated. (C) Canonical BAX and BAK dependent pathway of apoptosis and the mechanism through which venetoclax inhibits this pathway. (D) Non-canonical ER Ca2+-dependent pathway of apoptosis and the mechanism through which BIRD-2 inhibits this pathway.
